Pathway figure: Targeting citrulline-specific B-cells using a CCP-STAL
Paper: Exploiting CD22 to Selectively Tolerize Autoantibody Producing B-cells in Rheumatoid Arthritis. Kyle J. Bednar, et al. ACS Chem Biol. ;14(4):644-654. PMC6941425, F6
Text mining of the figure suggests these Homo sapiens genes: CD22, BCR, CP

Caption: Proposed mechanism of targeting citrulline-specific B-cells using a CCP-STAL. CCP on STAL targets citrulline protein-specific B cells by binding to citrulline-specific BCR. Human CD22 synthetic ligand (CD22L) on STAL binds CD22 on B cells, causing clustering of CD22 to BCR and SHP-1 recruitment in BCR signaling pathway. This clustering and SHP-1 recruitment causes antigen-specific B cell tolerization possibly through an apoptotic mechanism.
